Organism: Chloroflexia
Source: RegPrecise 3
Regulator type: Transcription factor
Genomes: Roseiflexus sp. RS-1 (3 genes); Roseiflexus castenholzii DSM 13941 (3 genes)
Most common sites: AGAAATTATAAAAATCTCC, AGAAATTATAAAAATTTCC

Regulated gene orthologs, most conserved first:
- Rcas_2304 (Transcriptional regulator, GntR family): 2 of 2 genomes (RoseRS_1545, Rcas_2304)
- Rcas_2303 (Putative branched-chain amino acid transporter substrate-binding protein): 2 of 2 genomes (RoseRS_1544, Rcas_2303)
- Rcas_2302 (High-affinity branched-chain amino acid transport system permease protein LivH (TC 3.A.1.4.1)): 2 of 2 genomes (RoseRS_1543, Rcas_2302)

Regulog: Rcas_2304 - Chloroflexia
Biological process: Amino acid utilization
Regulator family: GntR/Others
